F007_inos_SBGNv02 (SBML model, repository disease-maps/disease-maps.github.io)

[SquareCompartment:glyph_n1] CellDesigner requires thickness to be at least: 2.5 [SquareCompartment:glyph_n3] CellDesigner requires thickness to be at least: 2.5 [SquareCompartment:glyph_n2] CellDesigner requires thickness to be at least: 2.5 [SquareCompartment:glyph_n0] CellDesigner requires thickness to be at least: 2.5

Compartments: PLASMA_space_MEMBRANE (size 1); NUCLEUS (size 1); EXTRACELLULAR_space_SPACE (size 1); CYTOSOL (size 1); default (size 1)

Species
- citrulline: symbol s_id_glyph_n0_n4; simple molecule; in CYTOSOL; initial 0; CHEBI:18211. Name: citrulline Synonyms: 2-Amino-5-uredovaleric acid, Cit, Citrullin, Citrulline, DL-2-amino-5-ureidovaleric acid, N(5)-(aminocarbonyl)-DL-ornithine, N(5)-(aminocarbonyl)ornithine, N(5)-carbamoyl-DL-ornithine, citrulina, dl-citrulline
- arginino_minus_succcinate: symbol s_id_glyph_n0_n10; simple molecule; in CYTOSOL; initial 0
- NO [CYTOSOL]: symbol s_id_glyph_n0_n7; simple molecule; initial 0
- fumarate: symbol s_id_glyph_n0_n2; simple molecule; in CYTOSOL; initial 0; CHEBI:29806. Name: fumarate(2-) Synonyms: (2E)-but-2-enedioate, (E)-2-butenedioic acid, ion(2-), FUMARATE, fumarate
- arginine [CYTOSOL]: symbol s_id_glyph_n0_n6; simple molecule; initial 0; CHEBI:29016. Name: arginine Synonyms: 2-Amino-5-guanidinovaleric acid, 2-amino-5-(carbamimidamido)pentanoic acid, 2-amino-5-guanidinopentanoic acid, Arginin, Arginine, Harg
- CaM: symbol s_id_glyph_n0_n18; protein; in CYTOSOL; initial 0
- NO [EXTRACELLULAR_space_SPACE]: symbol s_id_glyph_n3_n2; simple molecule; initial 0
- IRF1 [CYTOSOL]: symbol s_id_glyph_n0_n1; protein; initial 0; GeneID 3659; hgnc 6116; hgnc IRF1; refseq NM_002198; UniProt P10914 IRF1; Ensembl ENSG00000125347. Symbol: IRF1 Name: interferon regulatory factor 1 Synonyms: MAR HGNC_ID: 6116 EntrezGene_ID: 3659 RefSeq_ID: NM_002198
- O2: symbol s_id_glyph_n0_n5; simple molecule; in CYTOSOL; initial 0; CHEBI:27140. Name: triplet dioxygen Synonyms: (O2)(..), (O2)(2.), O2(2.), triplet molecular oxygen
- aspartate: symbol s_id_glyph_n0_n3; simple molecule; in CYTOSOL; initial 0; CHEBI:72314. Name: aspartate salt Synonyms: L-aspartate salt, aspartate
- IRF1 [NUCLEUS]: symbol s_id_glyph_n1_n7; protein; initial 0; GeneID 3659; hgnc 6116; hgnc IRF1; refseq NM_002198; UniProt P10914 IRF1; Ensembl ENSG00000125347. Symbol: IRF1 Name: interferon regulatory factor 1 Synonyms: MAR HGNC_ID: 6116 EntrezGene_ID: 3659 RefSeq_ID: NM_002198
- arginine [EXTRACELLULAR_space_SPACE]: symbol s_id_glyph_n3_n1; simple molecule; initial 0; CHEBI:29016. Name: arginine Synonyms: 2-Amino-5-guanidinovaleric acid, 2-amino-5-(carbamimidamido)pentanoic acid, 2-amino-5-guanidinopentanoic acid, Arginin, Arginine, Harg
- iNOS [CYTOSOL]: symbol s_id_glyph_n0_n8; rna; initial 0
- STAT1 [CYTOSOL]: symbol s_id_glyph_n0_n12; protein; initial 0
- iNOS [CYTOSOL]: symbol s_id_glyph_n0_n16; protein; initial 0
- iNOS [NUCLEUS]: symbol s_id_glyph_n1_n6; gene; initial 0
- ASS1: symbol s_id_glyph_n0_n21; protein; in CYTOSOL; initial 0
- IRF1 [NUCLEUS]: symbol s63; gene; initial 0
- IRF1 [NUCLEUS]: symbol s64; rna; initial 0
- IRF1 [CYTOSOL]: symbol s66; rna; initial 0
- iNOS [NUCLEUS]: symbol s67; rna; initial 0
- JAK2: symbol s41; protein; in PLASMA_space_MEMBRANE. Symbol: JAK2 Name: Janus kinase 2 Synonyms: JTK10 HGNC_ID: 6192 EntrezGene_ID: 3717 RefSeq_ID: NM_001322194
- JAK1: symbol s42; protein; in PLASMA_space_MEMBRANE. Symbol: JAK1 Name: Janus kinase 1 Previous Symbols: JAK1B Synonyms: JAK1A, JTK3 HGNC_ID: 6190 EntrezGene_ID: 3716 RefSeq_ID: NM_002227
- IFNG: symbol s_id_glyph_n3_n0; protein; in EXTRACELLULAR_space_SPACE; initial 0
- IFNGR1: symbol s43; protein; in PLASMA_space_MEMBRANE
- IFNGR2: symbol s52; protein; in PLASMA_space_MEMBRANE
- ASL: symbol s_id_glyph_n0_n20; protein; in CYTOSOL; initial 0; Ensembl ENSG00000126522; hgnc 746; GeneID 435; UniProt P04424 ASL; refseq NM_000048; hgnc ASL. Symbol: ASL Name: argininosuccinate lyase Synonyms: ASAL HGNC_ID: 746 EntrezGene_ID: 435 RefSeq_ID: NM_000048
- STAT1 [NUCLEUS]: symbol s62; protein; initial 0

Reactions
1. glyph_n15: arginine [CYTOSOL] + O2 => citrulline + NO [CYTOSOL]
   catalysts: CaM, iNOS [CYTOSOL] (protein)
2. glyph_n18: NO [CYTOSOL] => NO [EXTRACELLULAR_space_SPACE]
3. glyph_n23: citrulline + aspartate => arginino_minus_succcinate
   catalyst: ASS1
4. glyph_n16: arginino_minus_succcinate => arginine [CYTOSOL] + fumarate
   catalyst: ASL
5. glyph_n17: arginine [EXTRACELLULAR_space_SPACE] => arginine [CYTOSOL]
6. re22 (reduced physical stimulation): STAT1 [CYTOSOL] => STAT1 [NUCLEUS]
7. re23 (reduced physical stimulation): IFNG => IFNGR1
8. re24 (reduced physical stimulation): IFNG => IFNGR2
9. re25 (reduced physical stimulation): IFNGR1 => JAK1
10. re26 (reduced physical stimulation): IFNGR2 => JAK1
11. re27 (reduced physical stimulation): IFNGR1 => JAK2
12. re28 (reduced physical stimulation): IFNGR2 => JAK2
13. re29 (reduced physical stimulation): JAK1 => STAT1 [CYTOSOL]
14. re30 (reduced physical stimulation): JAK2 => STAT1 [CYTOSOL]
15. re31 (boolean logic gate): STAT1 [NUCLEUS] + IRF1 [NUCLEUS] (gene) => IRF1 [NUCLEUS] (RNA)
16. re32 (reduced physical stimulation): IRF1 [NUCLEUS] (RNA) => IRF1 [CYTOSOL] (RNA)
17. re33 (reduced physical stimulation): iNOS [NUCLEUS] (RNA) => iNOS [CYTOSOL] (RNA)
18. re34 (reduced physical stimulation): IRF1 [CYTOSOL] (protein) => IRF1 [NUCLEUS] (protein)
19. re35 (reduced physical stimulation): IRF1 [CYTOSOL] (RNA) => IRF1 [CYTOSOL] (protein)
20. re36 (reduced physical stimulation): iNOS [CYTOSOL] (RNA) => iNOS [CYTOSOL] (protein)
21. re37 (boolean logic gate): IRF1 [NUCLEUS] (protein) + iNOS [NUCLEUS] (gene) => iNOS [NUCLEUS] (RNA)